Candidate Homo sapiens genes, from OCR of the figure and alias matching: CSH1, HMGB1, HMGB1P5, IDI1, FDFT1, KCNH2, CUZD1, MSMO1, DECR1, KCNH6, ERG, SC5D, KCNH7

Caption: Mammalian enzymes (blue) are listed by their full names; S. pombe enzymes (green) are named based on homology to S. cerevisiae enzymes (orange). † indicates enzymes not conserved between mammals and yeast.
Paper: Regulation of HMG-CoA reductase in mammals and yeast. John S. Burg, et al. Prog Lipid Res. ;50(4):403-410. PMC3184313, F1
Pathway figure: Regulation of HMG-CoA reductase in mammals and yeast
